nicotinate degradation I

Source: MetaCyc pathway diagram

Processes:
1. nicotinate + 2 an oxidized cytochrome + H2O => 6-hydroxynicotinate + 2 a reduced cytochrome + 2 H+
   catalysed by: nicotinate dehydrogenase (cytochrome) [membrane] (inhibited by Ag+ [membrane], p-chloromercuribenzoate [membrane], N-ethylmaleimide [membrane], Cu2+ [membrane], Hg2+ [membrane]); nicotinate dehydrogenase (cytochrome) (NicA, NicB)
2. 2 H+ + NADH + 6-hydroxynicotinate + O2 => CO2 + 2,5-dihydroxypyridine + H2O + NAD+
   catalysed by: NicC; 6-hydroxynicotinate 3-monooxygenase [membrane] (needs or is activated by FAD [membrane]) (inhibited by Hg2+ [membrane], silver sulfate(aq) [membrane], nicotinate [membrane], 5,5'-dithio-bis-2-nitrobenzoate [membrane], Cu2+ [membrane], p-chloromercuribenzoate [membrane])
3. O2 + 2,5-dihydroxypyridine => H+ + N-formylmaleamate
   catalysed by: VppE; NicX (needs or is activated by Fe2+); NicX; 2,5-dihydroxypyridine dioxygenase (needs or is activated by Fe2+) (inhibited by hydrogen peroxide, 2,2'-dipyridyl, cyanate, p-chloromercuribenzoate, EDTA, o-phenanthroline, N-ethylmaleimide)
4. N-formylmaleamate + H2O => maleamate + formate + H+
   catalysed by: VppF; NicD
5. H2O + maleamate => ammonium + maleate
   catalysed by: VppG; NicF
6. maleate <=> fumarate
   catalysed by: VppH; MaiA (inhibited by bromoacetate, deoxycholate); NicE; MaiA

Identifier: PWY-722
